rab5ab (ZFIN:ZDB-GENE-040122-3)
Organism: Danio rerio
Type: Gene Ontology causal activity model

Annotated activities:
- rab5ab acts causally upstream of or within nodal signaling pathway [mutant phenotype: PMID 25478908]
- rab5ab acts causally upstream of or within Spemann organizer formation [mutant phenotype: PMID 25478908]
- rab5ab acts causally upstream of or within endocytosis [mutant phenotype: PMID 25478908]
- rab5ab acts causally upstream of or within epiboly involved in gastrulation with mouth forming second [mutant phenotype: PMID 25478908]